Epigenetic regulation of adipogenesis genes by MLL3 and MLL4 complexes

Organism: Homo sapiens
Source: Reactome R-HSA-9851695

During adipogenesis, the KMT2D (MLL4) complex preferentially localizes to active enhancers, marked by the presence of mono- or dimethylated histone H3 lysine-4 (H3K4me1/2, residue K4 corresponds to residue K5 in nascent histone H3), acetylated H3 lysine-27 (H3K27ac), and the presence of RNA Pol II. KMT2D localizes to these active enhancers together with the adipogenic transcription factors CEBPB, CEBPA, and PPARG, and is especially enriched at active enhancers that are co-occupied by CEBP and PPARG (Lee et al. 2013). Single Kmt2c (Mll3) knockout in mouse brown preadipocytes led to a modest decrease of H3K4me1, while double Kmt2c;Kmt2d (Mll4) knockout led to a global decrease of H3K4me1/2 (Lee et al. 2013). Most MLL4-binding sites are marked by both H3K4me1 and H3K4me2 during adipogenesis (Lee et al. 2013). Double knockout of Kmt2c and Kmt2d in differentiating mouse adipocytes prevented increase in H3K4me1/2, H3K27ac, Mediator complex and RNA Pol II on adipogenic enhancers, specifically on Cebpa-positive and Pparg-positive gene loci (Lee et al. 2013). KMT2D-dependent deposition of H3K4me1/2 marks was also detected on some adipogenic promoters, but was less pronounced than on adipogenic enhancers (Lee et al. 2013). Deletion of Kmt2d significantly decreased expression of genes associated with Kmt2d-positive adipogenic enhancers (Lee et al. 2013). The expression of KMT2C, the catalytic subunit of the MLL3 complex, is upregulated during brown adipocyte differentiation (Son et al. 2016).
Transgenic mice that express catalytically inactive form of Kmt2c (Lee, Saha et al. 2008; Lee, Lee et al. 2008) or that have a heterozygous loss of Kmt2d (Kim et al. 2016) are resistant to fatty liver formation induced by high-fat diet. Expression of a large portion of high-fat diet induced genes in mouse liver requires Kmt2d (Kim et al. 2016). Among the defined transcription factors that promote high-fat diet-induced hepatic steatosis (ChREBP, SREBP1c, LXRs, and PPARG), ChREBP and SREBP1c do not interact with KMT2C/D (Kim et al. 2016).
Gomisin N, a lignan isolated from magnolia-vine (Schisandra chinensis) was shown to inhibit, without cytotoxic effects, differentiation of mouse 3T3-L1 preadipocytes by inhibiting mitotic clonal expansion during early adipogenesis (Jang et al. 2017). Gomisin N treatment reduces KMT2D but not KMT2C mRNA levels, and also reduces the mRNA level of adipogenic transcription factors CEBPB, CEBPA, and PPARG, as well as their targets FABP4 (aP2) and FASN (FAS), inhibiting lipid accumulation and formation of lipid droplets in 3T3-L1 preadipocytes (Jang et al. 2017). In vivo, Gomisin N treatment in high-fat diet–fed mice reduced body weight and epididymal adipose tissue mass, and inhibited adipocyte enlargement. Moreover, in adipose tissue of high-fat diet–fed mice, Gomisin N alleviated hepatic steatosis and improved overall metabolic parameters (Jang et al. 2017).
The epigenomic reader BRD4, essential for both white and brown adipose tissue development but dispensable for adipose tissue maintenance, is enriched on active enhancers during the initial stages of adipogenesis and on promoters that associate with enhancers at terminal stages of adipogenesis (Lee et al. 2017). More than 90% of Brd4 genomic binding sites lose Brd4 in mouse preadipocytes that are double knockout for Kmt2c and Kmt2d (Lee et al. 2017). The majority of Brd4-bound enhancers are co-occupied by Kmt2d, Ep300 (p300), Cebpa or Cebpb, and Pparg (Lee et al. 2017). Brd4 knockout does not affect binding of Cebpb and Kmt2d to adipogenesis target genes nor does it affect deposition of activating epigenetic marks, H3K4me1 and H3K27ac, at these genes, but it reduces binding of transcriptional machinery (e.g. Med1, Tbp, RNA Pol II, Cdk9) and eRNA (enhancer RNA) production (Lee et al. 2017). Brd2 and Brd3 may be able to partially compensate for the loss of Brd4 (Lee et al. 2017). Inhibition of Brd proteins by synthetic inhibitor JQ1 inhibits expression of Pparg targets Cepba, Fabp4 and Adipoq induced by rosiglitazone, a synthetic Pparg agonist (Lee et al. 2017). Brd4 was shown to physically associate with Cebpb (Lee et al. 2017). Conditional knockout mice in which Brd4 gene is deleted in progenitor cells of brown adipose tissue and muscle lineages die immediately after birth because of breathing impairment, exhibiting severe reduction in muscle mass and brown adipose tissue (Lee et al. 2017).
Based on mouse studies, at the onset of white and brown adipogenesis the accessory subunit of MLL3 and MLL4 complexes, PAGR1 (also known as PA1) is needed for induction of CEBPB and CEBPD transcription factors (Lee et al. 2020). Based on a study in immortalized mouse brown adipocytes, PAGR1 is recruited to the CEBPB gene promoter by activated CREB1, which is phosphorylated at serine residue S133 (p-S133-CREB1) (Lee et al. 2020). Based on a study in mouse white preadipocyte cell line 3T3-L1, PAGR1 is recruited to CEBPD gene promoter by ligand-activated glucocorticoid receptor (GR) (Lee et al. 2020).
Based on a study conducted using the mouse 3T3-L1 white preadipocyte cell line as a model system, dehydroleucodine, a sesquiterpene lactone isolated from Artemisia douglasiana (California mugwort) halts mitotic clonal expansion at the initiation of white adipogenesis (Abood et al. 2017). Dehydroleucodine decreases the phosphorylation of ERKs and AKT, as well as levels of CCNA, CCND, CDK2, and CDK4, while increasing the level of p27 (CDKN1B), resulting in G0/G1 cell cycle arrest of mouse white preadipocytes (Abood et al. 2017). Dehydroleucodine also downregulates JMJD2B and KMT2D, leading to downregulation of CEBPB and PPARG, respectively (Abood et al. 2017).
Expression of the histone 3 mutant H3.3 K4M in mouse brown preadipocytes impairs adipose tissue development, but when H3.3 K4M is expressed in already differentiated mouse brown adipocytes, the maintenance and thermogenic function of brown adipose tissue are not affected (Jang et al. 2019).
References, PMID: 32601106, 24368734, 28067305, 18372346, 29663555, 29263365, 27157542, 19047629, 27806304, 30335158

Parent pathway: Epigenetic regulation of gene expression by MLL3 and MLL4 complexes
Contains the pathways:
- MLL4 and MLL3 complexes regulate expression of PPARG target genes in adipogenesis and hepatic steatosis

Genes (sub-pathways included) (103): ABL1, ACSL1, ACSS3, ADIPOQ, AGPAT2, AJUBA, ANGPTL4, ASH2L, CCNC, CD36, CDK5, CDK8, CEBPA, CIDEC, CREBBP, DGAT2, DPY30, ELOVL5, EP300, FABP4, GPAM, GPS2, H2AB1, H2AC14, H2AC18, H2AC20, H2AC4, H2AC6, H2AC7, H2AJ, H2AX, H2AZ2, H2BC1, H2BC11, H2BC12, H2BC12L, H2BC13, H2BC14, H2BC15, H2BC17, H2BC21, H2BC26, H2BC3, H2BC4, H2BC5, H2BC9, H3-3A, H3C1, H3C15, H4C1, HDAC3, KDM6A, KMT2C, KMT2D, LIPE, LPIN1, LPL, MED1, MED10, MED12, MED13, MED14, MED16, MED17, MED20, MED23, MED24, MED27, MED30, MED31, MED4, MED6, MED7, MGLL, NCOA1, NCOA2, NCOA3, NCOA6, NCOR1, NCOR2, NR5A2, PAGR1, PAXIP1, PDK4, PEX11A, PHLDA1, PLIN1, PLIN2, PLIN4, PNPLA2, PPARG, PPARGC1A, PPARGC1B, RB1, RBBP5, RXRA, SCD, SCD5, SIRT1, TBL1X, TBL1XR1, THRSP, WDR5